Target: ELP4
Organism: Homo sapiens
Identifier: Q96EB1
Protein name: Elongator complex protein 4

Regulation collected from pathway and interaction resources:
- AR (Androgen receptor) regulates transcription of ELP4 [HTRIdb; PMID 20610535]
- FOXP3 (Forkhead box protein P3) regulates transcription of ELP4 [HTRIdb; PMID 20554955]
- Binding partners, no direction known: ELP3 [HINT, InnateDB; PMID 22854966, 33961781, 11714725]; ELP5 [HINT, IntAct; PMID 22854966, 33961781, 36617428]

Intercellular roles and location: intracellular